Enzyme: RET (ret proto-oncogene)
Organism: Homo sapiens
Source: iPTMnet

Substrates (phosphorylation sites) (15):
- AFAP1L2 (actin filament associated protein 1 like 2): Y54 (neXtProt); Y54 (SIGNOR); PMID 19060924
- AKT1 (AKT serine/threonine kinase 1): Y315 (neXtProt); Y315 (SIGNOR); PMID 15994200
- CTNNB1 (catenin beta 1): Y654 (neXtProt); PMID 18316596
- DKFZp666O0110: Y598 (HPRD); Y599 (HPRD); PMID 17016520, 17389395, 19664994, 20068231, 7529876, 9507031
- DOK1 (docking protein 1): Y398 (HPRD); Y398 (neXtProt); PMID 11551902, 16497976, 19901323, 16153436
- MAPK1 (mitogen-activated protein kinase 1): Y187 (HPRD); Y187 (neXtProt); Y187 (SIGNOR); PMID 16153436, 16497976, 17016520, 17389395, 18452278, 18578522, 18669648, 18691976, 18707149, 19415658, 19651622, 19901323 and 1 more
- MAPK14 (mitogen-activated protein kinase 14): Y182 (HPRD); Y182 (neXtProt); T180 (SIGNOR); Y182 (SIGNOR); PMID 16153436, 16497976, 17016520, 18088087, 18452278, 18669648, 18691976, 19651622, 19901323, 20068231, 17126298, 17548358 and 2 more
- MAPK3 (mitogen-activated protein kinase 3): Y204 (neXtProt); Y204 (SIGNOR); PMID 16153436
- MAPK8 (mitogen-activated protein kinase 8): Y185 (HPRD); Y185 (neXtProt); PMID 16153436, 18669648
- MAPK9 (mitogen-activated protein kinase 9): Y185 (HPRD); Y185 (neXtProt); PMID 16153436
- PDPK1 (3-phosphoinositide dependent protein kinase 1): Y9 (neXtProt); PMID 12738763
- PIK3R1 (phosphoinositide-3-kinase regulatory subunit 1): Y203 (neXtProt); PMID 16153436
- PLCG1 (phospholipase C gamma 1): Y783 (HPRD); Y783 (neXtProt); PMID 16497976, 1689310, 17016520, 17389395, 20068231, 7682059, 8657103, 8885868, 16153436
- PTK2 (protein tyrosine kinase 2): Y576 (HPRD); Y577 (HPRD); Y576 (neXtProt); Y577 (neXtProt); Y861 (neXtProt); Y925 (neXtProt); Y576 (SIGNOR); Y577 (SIGNOR); Y925 (SIGNOR); Y576 (UniProt); Y577 (UniProt); PMID 17016520, 17389395, 19664994, 20068231, 7529876, 9507031, 16153436, 21454698, 15561106, 12387730
- RET (ret proto-oncogene): Y1015 (HPRD); Y1029 (HPRD); Y1062 (HPRD); Y1090 (HPRD); Y1096 (HPRD); Y687 (HPRD); Y806 (HPRD); Y809 (HPRD); Y826 (HPRD); Y900 (HPRD); Y905 (HPRD); Y981 (HPRD); Y1015 (neXtProt); Y1029 (neXtProt); Y1062 (neXtProt); Y1090 (neXtProt); Y1096 (neXtProt); Y687 (neXtProt); Y806 (neXtProt); Y809 (neXtProt); Y826 (neXtProt); Y900 (neXtProt); Y905 (neXtProt); Y981 (neXtProt); Y1062 (RLIMS-P); Y905 (RLIMS-P); Y1015 (SIGNOR); Y1062 (SIGNOR); Y1090 (SIGNOR); Y1096 (SIGNOR); Y806 (SIGNOR); Y809 (SIGNOR); Y900 (SIGNOR); Y905 (SIGNOR); Y981 (SIGNOR); Y1015 (UniProt); Y1062 (UniProt); Y1090 (UniProt); Y1096 (UniProt); Y806 (UniProt); Y809 (UniProt); Y900 (UniProt); Y905 (UniProt); Y981 (UniProt); PMID 8621380, 14711813, 15677445, 10445857, 11121408, 15588985, 11061555, 11245446, 27226544, 14981541, 16928683
